Taz1p (UniProt N1NWI7) (part 5 of 35)

Organism: Saccharomyces cerevisiae S288C

Reactions:
2-MLCL(16:0/16:0/16:0/0:0) => CL(10:0/16:0/20:1(13Z)/26:1(9Z))
2-MLCL(10:0/16:0/22:0/0:0) => CL(10:0/16:0/22:0/22:0)
2-MLCL(10:0/16:0/22:0/0:0) => CL(10:0/16:0/22:0/22:1(11Z))
2-MLCL(10:0/16:0/22:0/0:0) => CL(10:0/16:0/22:0/22:1(9Z))
2-MLCL(10:0/16:0/22:0/0:0) => CL(10:0/16:0/22:0/24:0)
2-MLCL(10:0/16:0/22:0/0:0) => CL(10:0/16:0/22:0/24:1(11Z))
2-MLCL(10:0/16:0/22:0/0:0) => CL(10:0/16:0/22:0/24:1(9Z))
2-MLCL(16:0/16:0/16:0/0:0) => CL(10:0/16:0/22:1(11Z)/22:1(11Z))
2-MLCL(16:0/16:0/16:0/0:0) => CL(10:0/16:0/22:1(11Z)/22:1(9Z))
2-MLCL(16:0/16:0/16:0/0:0) => CL(10:0/16:0/22:1(11Z)/24:0)
2-MLCL(16:0/16:0/16:0/0:0) => CL(10:0/16:0/22:1(11Z)/24:1(11Z))
2-MLCL(16:0/16:0/16:0/0:0) => CL(10:0/16:0/22:1(11Z)/24:1(9Z))
2-MLCL(16:0/16:0/16:0/0:0) => CL(10:0/16:0/22:1(9Z)/22:1(11Z))
2-MLCL(16:0/16:0/16:0/0:0) => CL(10:0/16:0/22:1(9Z)/22:1(9Z))
2-MLCL(16:0/16:0/16:0/0:0) => CL(10:0/16:0/22:1(9Z)/24:0)
2-MLCL(16:0/16:0/16:0/0:0) => CL(10:0/16:0/22:1(9Z)/24:1(11Z))
2-MLCL(16:0/16:0/16:0/0:0) => CL(10:0/16:0/22:1(9Z)/24:1(9Z))
2-MLCL(16:0/16:0/16:0/0:0) => CL(10:0/16:0/23:1(11Z)/23:1(11Z))
2-MLCL(16:0/16:0/16:0/0:0) => CL(10:0/16:0/23:1(11Z)/23:1(9Z))
2-MLCL(16:0/16:0/16:0/0:0) => CL(10:0/16:0/23:1(9Z)/23:1(11Z))
2-MLCL(16:0/16:0/16:0/0:0) => CL(10:0/16:0/23:1(9Z)/23:1(9Z))
2-MLCL(16:0/16:0/16:0/0:0) => CL(10:0/16:1(11Z)/16:1(11Z)/18:0)
2-MLCL(16:0/16:0/16:0/0:0) => CL(10:0/16:1(11Z)/16:1(11Z)/18:1(11Z))
2-MLCL(16:0/16:0/16:0/0:0) => CL(10:0/16:1(11Z)/16:1(11Z)/18:1(9Z))
2-MLCL(16:0/16:0/16:0/0:0) => CL(10:0/16:1(11Z)/16:1(11Z)/20:0)
2-MLCL(16:0/16:0/16:0/0:0) => CL(10:0/16:1(11Z)/16:1(11Z)/20:1(11Z))
2-MLCL(16:0/16:0/16:0/0:0) => CL(10:0/16:1(11Z)/16:1(11Z)/20:1(13Z))
2-MLCL(16:0/16:0/16:0/0:0) => CL(10:0/16:1(11Z)/16:1(11Z)/22:0)
2-MLCL(16:0/16:0/16:0/0:0) => CL(10:0/16:1(11Z)/16:1(11Z)/22:1(11Z))
2-MLCL(16:0/16:0/16:0/0:0) => CL(10:0/16:1(11Z)/16:1(11Z)/22:1(9Z))
2-MLCL(16:0/16:0/16:0/0:0) => CL(10:0/16:1(11Z)/16:1(11Z)/24:0)
2-MLCL(16:0/16:0/16:0/0:0) => CL(10:0/16:1(11Z)/16:1(11Z)/24:1(11Z))
2-MLCL(16:0/16:0/16:0/0:0) => CL(10:0/16:1(11Z)/16:1(11Z)/24:1(9Z))
2-MLCL(16:0/16:0/16:0/0:0) => CL(10:0/16:1(11Z)/16:1(11Z)/26:0)
2-MLCL(16:0/16:0/16:0/0:0) => CL(10:0/16:1(11Z)/16:1(11Z)/26:1(11Z))
2-MLCL(16:0/16:0/16:0/0:0) => CL(10:0/16:1(11Z)/16:1(11Z)/26:1(9Z))
2-MLCL(16:0/16:0/16:0/0:0) => CL(10:0/16:1(11Z)/16:1(11Z)/28:0)
2-MLCL(16:0/16:0/16:0/0:0) => CL(10:0/16:1(11Z)/16:1(11Z)/28:1(11Z))
2-MLCL(16:0/16:0/16:0/0:0) => CL(10:0/16:1(11Z)/16:1(11Z)/28:1(9Z))
2-MLCL(16:0/16:0/16:0/0:0) => CL(10:0/16:1(11Z)/16:1(11Z)/30:0)
2-MLCL(16:0/16:0/16:0/0:0) => CL(10:0/16:1(11Z)/16:1(9Z)/18:0)
2-MLCL(16:0/16:0/16:0/0:0) => CL(10:0/16:1(11Z)/16:1(9Z)/18:1(11Z))
2-MLCL(16:0/16:0/16:0/0:0) => CL(10:0/16:1(11Z)/16:1(9Z)/18:1(9Z))
2-MLCL(16:0/16:0/16:0/0:0) => CL(10:0/16:1(11Z)/16:1(9Z)/20:0)
2-MLCL(16:0/16:0/16:0/0:0) => CL(10:0/16:1(11Z)/16:1(9Z)/20:1(11Z))
2-MLCL(16:0/16:0/16:0/0:0) => CL(10:0/16:1(11Z)/16:1(9Z)/20:1(13Z))
2-MLCL(16:0/16:0/16:0/0:0) => CL(10:0/16:1(11Z)/16:1(9Z)/22:0)
2-MLCL(16:0/16:0/16:0/0:0) => CL(10:0/16:1(11Z)/16:1(9Z)/22:1(11Z))
2-MLCL(16:0/16:0/16:0/0:0) => CL(10:0/16:1(11Z)/16:1(9Z)/22:1(9Z))
2-MLCL(16:0/16:0/16:0/0:0) => CL(10:0/16:1(11Z)/16:1(9Z)/24:0)
2-MLCL(16:0/16:0/16:0/0:0) => CL(10:0/16:1(11Z)/16:1(9Z)/24:1(11Z))
2-MLCL(16:0/16:0/16:0/0:0) => CL(10:0/16:1(11Z)/16:1(9Z)/24:1(9Z))
2-MLCL(16:0/16:0/16:0/0:0) => CL(10:0/16:1(11Z)/16:1(9Z)/26:0)
2-MLCL(16:0/16:0/16:0/0:0) => CL(10:0/16:1(11Z)/16:1(9Z)/26:1(11Z))
2-MLCL(16:0/16:0/16:0/0:0) => CL(10:0/16:1(11Z)/16:1(9Z)/26:1(9Z))
2-MLCL(16:0/16:0/16:0/0:0) => CL(10:0/16:1(11Z)/18:1(11Z)/20:1(11Z))
2-MLCL(16:0/16:0/16:0/0:0) => CL(10:0/16:1(11Z)/18:1(11Z)/20:1(13Z))
2-MLCL(16:0/16:0/16:0/0:0) => CL(10:0/16:1(11Z)/18:1(11Z)/22:0)
2-MLCL(16:0/16:0/16:0/0:0) => CL(10:0/16:1(11Z)/18:1(11Z)/22:1(11Z))
2-MLCL(16:0/16:0/16:0/0:0) => CL(10:0/16:1(11Z)/18:1(11Z)/22:1(9Z))
2-MLCL(16:0/16:0/16:0/0:0) => CL(10:0/16:1(11Z)/18:1(11Z)/24:0)
2-MLCL(16:0/16:0/16:0/0:0) => CL(10:0/16:1(11Z)/18:1(11Z)/24:1(11Z))
2-MLCL(16:0/16:0/16:0/0:0) => CL(10:0/16:1(11Z)/18:1(11Z)/24:1(9Z))
2-MLCL(16:0/16:0/16:0/0:0) => CL(10:0/16:1(11Z)/18:1(11Z)/26:0)
2-MLCL(16:0/16:0/16:0/0:0) => CL(10:0/16:1(11Z)/18:1(11Z)/26:1(11Z))
2-MLCL(16:0/16:0/16:0/0:0) => CL(10:0/16:1(11Z)/18:1(11Z)/26:1(9Z))
2-MLCL(16:0/16:0/16:0/0:0) => CL(10:0/16:1(11Z)/18:1(11Z)/28:0)
2-MLCL(16:0/16:0/16:0/0:0) => CL(10:0/16:1(11Z)/18:1(11Z)/28:1(11Z))
2-MLCL(16:0/16:0/16:0/0:0) => CL(10:0/16:1(11Z)/18:1(11Z)/28:1(9Z))
2-MLCL(16:0/16:0/16:0/0:0) => CL(10:0/16:1(11Z)/18:1(9Z)/18:1(11Z))
2-MLCL(16:0/16:0/16:0/0:0) => CL(10:0/16:1(11Z)/18:1(9Z)/18:1(9Z))
2-MLCL(16:0/16:0/16:0/0:0) => CL(10:0/16:1(11Z)/18:1(9Z)/20:0)
2-MLCL(16:0/16:0/16:0/0:0) => CL(10:0/16:1(11Z)/18:1(9Z)/20:1(11Z))
2-MLCL(16:0/16:0/16:0/0:0) => CL(10:0/16:1(11Z)/18:1(9Z)/20:1(13Z))
2-MLCL(16:0/16:0/16:0/0:0) => CL(10:0/16:1(11Z)/18:1(9Z)/22:0)
2-MLCL(16:0/16:0/16:0/0:0) => CL(10:0/16:1(11Z)/18:1(9Z)/22:1(11Z))
2-MLCL(16:0/16:0/16:0/0:0) => CL(10:0/16:1(11Z)/18:1(9Z)/22:1(9Z))
2-MLCL(16:0/16:0/16:0/0:0) => CL(10:0/16:1(11Z)/18:1(9Z)/24:0)
2-MLCL(16:0/16:0/16:0/0:0) => CL(10:0/16:1(11Z)/18:1(9Z)/24:1(11Z))
2-MLCL(16:0/16:0/16:0/0:0) => CL(10:0/16:1(11Z)/18:1(9Z)/24:1(9Z))
2-MLCL(16:0/16:0/16:0/0:0) => CL(10:0/16:1(11Z)/18:1(9Z)/26:0)
2-MLCL(16:0/16:0/16:0/0:0) => CL(10:0/16:1(11Z)/18:1(9Z)/26:1(11Z))
2-MLCL(16:0/16:0/16:0/0:0) => CL(10:0/16:1(11Z)/18:1(9Z)/26:1(9Z))
2-MLCL(16:0/16:0/16:0/0:0) => CL(10:0/16:1(11Z)/18:1(9Z)/28:0)
2-MLCL(16:0/16:0/16:0/0:0) => CL(10:0/16:1(11Z)/18:1(9Z)/28:1(11Z))
2-MLCL(16:0/16:0/16:0/0:0) => CL(10:0/16:1(11Z)/18:1(9Z)/28:1(9Z))
2-MLCL(16:0/16:0/16:0/0:0) => CL(10:0/16:1(11Z)/20:0/20:0)
2-MLCL(16:0/16:0/16:0/0:0) => CL(10:0/16:1(11Z)/20:0/20:1(11Z))
2-MLCL(16:0/16:0/16:0/0:0) => CL(10:0/16:1(11Z)/20:0/20:1(13Z))
2-MLCL(16:0/16:0/16:0/0:0) => CL(10:0/16:1(11Z)/20:0/22:0)
2-MLCL(16:0/16:0/16:0/0:0) => CL(10:0/16:1(11Z)/20:0/22:1(11Z))
2-MLCL(16:0/16:0/16:0/0:0) => CL(10:0/16:1(11Z)/20:0/22:1(9Z))
2-MLCL(16:0/16:0/16:0/0:0) => CL(10:0/16:1(11Z)/20:0/24:0)
2-MLCL(16:0/16:0/16:0/0:0) => CL(10:0/16:1(11Z)/20:0/24:1(11Z))
2-MLCL(16:0/16:0/16:0/0:0) => CL(10:0/16:1(11Z)/20:0/24:1(9Z))
2-MLCL(16:0/16:0/16:0/0:0) => CL(10:0/16:1(11Z)/20:0/26:0)
2-MLCL(16:0/16:0/16:0/0:0) => CL(10:0/16:1(11Z)/20:0/26:1(11Z))
2-MLCL(16:0/16:0/16:0/0:0) => CL(10:0/16:1(11Z)/20:0/26:1(9Z))
2-MLCL(16:0/16:0/16:0/0:0) => CL(10:0/16:1(11Z)/20:1(11Z)/20:1(11Z))
2-MLCL(16:0/16:0/16:0/0:0) => CL(10:0/16:1(11Z)/20:1(11Z)/20:1(13Z))
2-MLCL(16:0/16:0/16:0/0:0) => CL(10:0/16:1(11Z)/20:1(11Z)/22:0)
2-MLCL(16:0/16:0/16:0/0:0) => CL(10:0/16:1(11Z)/20:1(11Z)/22:1(11Z))
2-MLCL(16:0/16:0/16:0/0:0) => CL(10:0/16:1(11Z)/20:1(11Z)/22:1(9Z))
2-MLCL(16:0/16:0/16:0/0:0) => CL(10:0/16:1(11Z)/20:1(11Z)/24:0)
2-MLCL(16:0/16:0/16:0/0:0) => CL(10:0/16:1(11Z)/20:1(11Z)/24:1(11Z))
2-MLCL(16:0/16:0/16:0/0:0) => CL(10:0/16:1(11Z)/20:1(11Z)/24:1(9Z))
2-MLCL(16:0/16:0/16:0/0:0) => CL(10:0/16:1(11Z)/20:1(11Z)/26:0)
2-MLCL(16:0/16:0/16:0/0:0) => CL(10:0/16:1(11Z)/20:1(11Z)/26:1(11Z))
2-MLCL(16:0/16:0/16:0/0:0) => CL(10:0/16:1(11Z)/20:1(11Z)/26:1(9Z))
2-MLCL(16:0/16:0/16:0/0:0) => CL(10:0/16:1(11Z)/20:1(13Z)/20:1(11Z))
2-MLCL(16:0/16:0/16:0/0:0) => CL(10:0/16:1(11Z)/20:1(13Z)/20:1(13Z))
2-MLCL(16:0/16:0/16:0/0:0) => CL(10:0/16:1(11Z)/20:1(13Z)/22:0)
2-MLCL(16:0/16:0/16:0/0:0) => CL(10:0/16:1(11Z)/20:1(13Z)/22:1(11Z))
2-MLCL(16:0/16:0/16:0/0:0) => CL(10:0/16:1(11Z)/20:1(13Z)/22:1(9Z))
2-MLCL(16:0/16:0/16:0/0:0) => CL(10:0/16:1(11Z)/20:1(13Z)/24:0)
2-MLCL(16:0/16:0/16:0/0:0) => CL(10:0/16:1(11Z)/20:1(13Z)/24:1(11Z))
2-MLCL(16:0/16:0/16:0/0:0) => CL(10:0/16:1(11Z)/20:1(13Z)/24:1(9Z))
2-MLCL(16:0/16:0/16:0/0:0) => CL(10:0/16:1(11Z)/20:1(13Z)/26:0)
2-MLCL(16:0/16:0/16:0/0:0) => CL(10:0/16:1(11Z)/20:1(13Z)/26:1(11Z))
2-MLCL(16:0/16:0/16:0/0:0) => CL(10:0/16:1(11Z)/20:1(13Z)/26:1(9Z))
2-MLCL(16:0/16:0/16:0/0:0) => CL(10:0/16:1(11Z)/22:0/22:0)
2-MLCL(16:0/16:0/16:0/0:0) => CL(10:0/16:1(11Z)/22:0/22:1(11Z))
2-MLCL(16:0/16:0/16:0/0:0) => CL(10:0/16:1(11Z)/22:0/22:1(9Z))
2-MLCL(16:0/16:0/16:0/0:0) => CL(10:0/16:1(11Z)/22:0/24:0)
2-MLCL(16:0/16:0/16:0/0:0) => CL(10:0/16:1(11Z)/22:0/24:1(11Z))
2-MLCL(16:0/16:0/16:0/0:0) => CL(10:0/16:1(11Z)/22:0/24:1(9Z))
2-MLCL(16:0/16:0/16:0/0:0) => CL(10:0/16:1(11Z)/22:1(11Z)/22:1(11Z))
2-MLCL(16:0/16:0/16:0/0:0) => CL(10:0/16:1(11Z)/22:1(11Z)/22:1(9Z))
2-MLCL(16:0/16:0/16:0/0:0) => CL(10:0/16:1(11Z)/22:1(11Z)/24:0)
2-MLCL(16:0/16:0/16:0/0:0) => CL(10:0/16:1(11Z)/22:1(11Z)/24:1(11Z))
2-MLCL(16:0/16:0/16:0/0:0) => CL(10:0/16:1(11Z)/22:1(11Z)/24:1(9Z))
2-MLCL(16:0/16:0/16:0/0:0) => CL(10:0/16:1(11Z)/22:1(9Z)/22:1(11Z))
2-MLCL(16:0/16:0/16:0/0:0) => CL(10:0/16:1(11Z)/22:1(9Z)/22:1(9Z))
2-MLCL(16:0/16:0/16:0/0:0) => CL(10:0/16:1(11Z)/22:1(9Z)/24:0)
2-MLCL(16:0/16:0/16:0/0:0) => CL(10:0/16:1(11Z)/22:1(9Z)/24:1(11Z))
2-MLCL(16:0/16:0/16:0/0:0) => CL(10:0/16:1(11Z)/22:1(9Z)/24:1(9Z))
2-MLCL(16:0/16:0/16:0/0:0) => CL(10:0/16:1(11Z)/23:1(11Z)/23:1(11Z))
2-MLCL(16:0/16:0/16:0/0:0) => CL(10:0/16:1(11Z)/23:1(11Z)/23:1(9Z))
2-MLCL(16:0/16:0/16:0/0:0) => CL(10:0/16:1(11Z)/23:1(9Z)/23:1(11Z))
2-MLCL(16:0/16:0/16:0/0:0) => CL(10:0/16:1(11Z)/23:1(9Z)/23:1(9Z))
2-MLCL(16:0/16:0/16:0/0:0) => CL(10:0/16:1(9Z)/16:1(11Z)/18:0)
2-MLCL(16:0/16:0/16:0/0:0) => CL(10:0/16:1(9Z)/16:1(11Z)/18:1(11Z))
2-MLCL(16:0/16:0/16:0/0:0) => CL(10:0/16:1(9Z)/16:1(11Z)/18:1(9Z))
2-MLCL(16:0/16:0/16:0/0:0) => CL(10:0/16:1(9Z)/16:1(11Z)/20:0)
2-MLCL(16:0/16:0/16:0/0:0) => CL(10:0/16:1(9Z)/16:1(11Z)/20:1(11Z))
2-MLCL(16:0/16:0/16:0/0:0) => CL(10:0/16:1(9Z)/16:1(11Z)/20:1(13Z))
2-MLCL(16:0/16:0/16:0/0:0) => CL(10:0/16:1(9Z)/16:1(11Z)/22:0)
2-MLCL(16:0/16:0/16:0/0:0) => CL(10:0/16:1(9Z)/16:1(11Z)/22:1(11Z))
2-MLCL(16:0/16:0/16:0/0:0) => CL(10:0/16:1(9Z)/16:1(11Z)/22:1(9Z))
2-MLCL(16:0/16:0/16:0/0:0) => CL(10:0/16:1(9Z)/16:1(11Z)/24:0)
2-MLCL(16:0/16:0/16:0/0:0) => CL(10:0/16:1(9Z)/16:1(11Z)/24:1(11Z))
2-MLCL(16:0/16:0/16:0/0:0) => CL(10:0/16:1(9Z)/16:1(11Z)/24:1(9Z))
2-MLCL(16:0/16:0/16:0/0:0) => CL(10:0/16:1(9Z)/16:1(11Z)/26:0)
2-MLCL(16:0/16:0/16:0/0:0) => CL(10:0/16:1(9Z)/16:1(11Z)/26:1(11Z))
2-MLCL(16:0/16:0/16:0/0:0) => CL(10:0/16:1(9Z)/16:1(11Z)/26:1(9Z))
2-MLCL(16:0/16:0/16:0/0:0) => CL(10:0/16:1(9Z)/16:1(11Z)/28:0)
2-MLCL(16:0/16:0/16:0/0:0) => CL(10:0/16:1(9Z)/16:1(11Z)/28:1(11Z))
2-MLCL(16:0/16:0/16:0/0:0) => CL(10:0/16:1(9Z)/16:1(11Z)/28:1(9Z))
2-MLCL(16:0/16:0/16:0/0:0) => CL(10:0/16:1(9Z)/16:1(11Z)/30:0)
2-MLCL(10:0/16:1(9Z)/16:1(9Z)/0:0) => CL(10:0/16:1(9Z)/16:1(9Z)/18:0)
2-MLCL(10:0/16:1(9Z)/16:1(9Z)/0:0) => CL(10:0/16:1(9Z)/16:1(9Z)/18:1(11Z))
2-MLCL(10:0/16:1(9Z)/16:1(9Z)/0:0) => CL(10:0/16:1(9Z)/16:1(9Z)/18:1(9Z))
2-MLCL(10:0/16:1(9Z)/16:1(9Z)/0:0) => CL(10:0/16:1(9Z)/16:1(9Z)/20:0)
2-MLCL(10:0/16:1(9Z)/16:1(9Z)/0:0) => CL(10:0/16:1(9Z)/16:1(9Z)/20:1(11Z))
2-MLCL(10:0/16:1(9Z)/16:1(9Z)/0:0) => CL(10:0/16:1(9Z)/16:1(9Z)/20:1(13Z))
2-MLCL(10:0/16:1(9Z)/16:1(9Z)/0:0) => CL(10:0/16:1(9Z)/16:1(9Z)/22:0)
2-MLCL(10:0/16:1(9Z)/16:1(9Z)/0:0) => CL(10:0/16:1(9Z)/16:1(9Z)/22:1(11Z))
2-MLCL(10:0/16:1(9Z)/16:1(9Z)/0:0) => CL(10:0/16:1(9Z)/16:1(9Z)/22:1(9Z))
2-MLCL(10:0/16:1(9Z)/16:1(9Z)/0:0) => CL(10:0/16:1(9Z)/16:1(9Z)/24:0)
2-MLCL(10:0/16:1(9Z)/16:1(9Z)/0:0) => CL(10:0/16:1(9Z)/16:1(9Z)/24:1(11Z))
2-MLCL(10:0/16:1(9Z)/16:1(9Z)/0:0) => CL(10:0/16:1(9Z)/16:1(9Z)/24:1(9Z))
2-MLCL(10:0/16:1(9Z)/16:1(9Z)/0:0) => CL(10:0/16:1(9Z)/16:1(9Z)/26:0)
2-MLCL(10:0/16:1(9Z)/16:1(9Z)/0:0) => CL(10:0/16:1(9Z)/16:1(9Z)/26:1(11Z))
2-MLCL(10:0/16:1(9Z)/16:1(9Z)/0:0) => CL(10:0/16:1(9Z)/16:1(9Z)/26:1(9Z))
2-MLCL(10:0/16:1(9Z)/16:1(9Z)/0:0) => CL(10:0/16:1(9Z)/16:1(9Z)/28:0)
2-MLCL(10:0/16:1(9Z)/16:1(9Z)/0:0) => CL(10:0/16:1(9Z)/16:1(9Z)/28:1(11Z))
2-MLCL(10:0/16:1(9Z)/16:1(9Z)/0:0) => CL(10:0/16:1(9Z)/16:1(9Z)/28:1(9Z))
2-MLCL(10:0/16:1(9Z)/16:1(9Z)/0:0) => CL(10:0/16:1(9Z)/16:1(9Z)/30:0)
2-MLCL(10:0/16:1(9Z)/18:0/0:0) => CL(10:0/16:1(9Z)/18:0/18:0)
2-MLCL(10:0/16:1(9Z)/18:0/0:0) => CL(10:0/16:1(9Z)/18:0/18:1(11Z))
2-MLCL(10:0/16:1(9Z)/18:0/0:0) => CL(10:0/16:1(9Z)/18:0/18:1(9Z))
2-MLCL(10:0/16:1(9Z)/18:0/0:0) => CL(10:0/16:1(9Z)/18:0/20:0)
2-MLCL(10:0/16:1(9Z)/18:0/0:0) => CL(10:0/16:1(9Z)/18:0/20:1(11Z))
2-MLCL(10:0/16:1(9Z)/18:0/0:0) => CL(10:0/16:1(9Z)/18:0/20:1(13Z))
2-MLCL(10:0/16:1(9Z)/18:0/0:0) => CL(10:0/16:1(9Z)/18:0/22:0)
2-MLCL(10:0/16:1(9Z)/18:0/0:0) => CL(10:0/16:1(9Z)/18:0/22:1(11Z))
2-MLCL(10:0/16:1(9Z)/18:0/0:0) => CL(10:0/16:1(9Z)/18:0/22:1(9Z))
2-MLCL(10:0/16:1(9Z)/18:0/0:0) => CL(10:0/16:1(9Z)/18:0/24:0)
2-MLCL(10:0/16:1(9Z)/18:0/0:0) => CL(10:0/16:1(9Z)/18:0/24:1(11Z))
2-MLCL(10:0/16:1(9Z)/18:0/0:0) => CL(10:0/16:1(9Z)/18:0/24:1(9Z))
2-MLCL(10:0/16:1(9Z)/18:0/0:0) => CL(10:0/16:1(9Z)/18:0/26:0)
2-MLCL(10:0/16:1(9Z)/18:0/0:0) => CL(10:0/16:1(9Z)/18:0/26:1(11Z))
2-MLCL(10:0/16:1(9Z)/18:0/0:0) => CL(10:0/16:1(9Z)/18:0/26:1(9Z))
2-MLCL(10:0/16:1(9Z)/18:0/0:0) => CL(10:0/16:1(9Z)/18:0/28:0)
2-MLCL(10:0/16:1(9Z)/18:0/0:0) => CL(10:0/16:1(9Z)/18:0/28:1(11Z))
2-MLCL(10:0/16:1(9Z)/18:0/0:0) => CL(10:0/16:1(9Z)/18:0/28:1(9Z))
2-MLCL(16:0/16:0/16:0/0:0) => CL(10:0/16:1(9Z)/18:1(11Z)/18:1(11Z))
2-MLCL(16:0/16:0/16:0/0:0) => CL(10:0/16:1(9Z)/18:1(11Z)/18:1(9Z))
2-MLCL(16:0/16:0/16:0/0:0) => CL(10:0/16:1(9Z)/18:1(11Z)/20:0)
2-MLCL(16:0/16:0/16:0/0:0) => CL(10:0/16:1(9Z)/18:1(11Z)/20:1(11Z))
2-MLCL(16:0/16:0/16:0/0:0) => CL(10:0/16:1(9Z)/18:1(11Z)/20:1(13Z))
2-MLCL(16:0/16:0/16:0/0:0) => CL(10:0/16:1(9Z)/18:1(11Z)/22:0)
2-MLCL(16:0/16:0/16:0/0:0) => CL(10:0/16:1(9Z)/18:1(11Z)/22:1(11Z))
2-MLCL(16:0/16:0/16:0/0:0) => CL(10:0/16:1(9Z)/18:1(11Z)/22:1(9Z))
2-MLCL(16:0/16:0/16:0/0:0) => CL(10:0/16:1(9Z)/18:1(11Z)/24:0)
2-MLCL(10:0/16:1(9Z)/20:0/0:0) => CL(10:0/16:1(9Z)/20:0/20:0)
2-MLCL(10:0/16:1(9Z)/20:0/0:0) => CL(10:0/16:1(9Z)/20:0/20:1(11Z))
2-MLCL(10:0/16:1(9Z)/20:0/0:0) => CL(10:0/16:1(9Z)/20:0/20:1(13Z))
2-MLCL(10:0/16:1(9Z)/20:0/0:0) => CL(10:0/16:1(9Z)/20:0/22:0)
2-MLCL(10:0/16:1(9Z)/20:0/0:0) => CL(10:0/16:1(9Z)/20:0/22:1(11Z))
2-MLCL(10:0/16:1(9Z)/20:0/0:0) => CL(10:0/16:1(9Z)/20:0/22:1(9Z))
2-MLCL(10:0/16:1(9Z)/20:0/0:0) => CL(10:0/16:1(9Z)/20:0/24:0)
2-MLCL(10:0/16:1(9Z)/20:0/0:0) => CL(10:0/16:1(9Z)/20:0/24:1(11Z))
2-MLCL(10:0/16:1(9Z)/20:0/0:0) => CL(10:0/16:1(9Z)/20:0/24:1(9Z))
2-MLCL(10:0/16:1(9Z)/20:0/0:0) => CL(10:0/16:1(9Z)/20:0/26:0)
2-MLCL(10:0/16:1(9Z)/20:0/0:0) => CL(10:0/16:1(9Z)/20:0/26:1(11Z))
2-MLCL(10:0/16:1(9Z)/20:0/0:0) => CL(10:0/16:1(9Z)/20:0/26:1(9Z))
2-MLCL(10:0/16:1(9Z)/20:1(11Z)/0:0) => CL(10:0/16:1(9Z)/20:1(11Z)/20:1(11Z))
2-MLCL(10:0/16:1(9Z)/20:1(11Z)/0:0) => CL(10:0/16:1(9Z)/20:1(11Z)/20:1(13Z))
2-MLCL(10:0/16:1(9Z)/20:1(11Z)/0:0) => CL(10:0/16:1(9Z)/20:1(11Z)/22:0)
2-MLCL(10:0/16:1(9Z)/20:1(11Z)/0:0) => CL(10:0/16:1(9Z)/20:1(11Z)/22:1(11Z))
2-MLCL(10:0/16:1(9Z)/20:1(11Z)/0:0) => CL(10:0/16:1(9Z)/20:1(11Z)/22:1(9Z))
2-MLCL(10:0/16:1(9Z)/20:1(11Z)/0:0) => CL(10:0/16:1(9Z)/20:1(11Z)/24:0)
2-MLCL(10:0/16:1(9Z)/20:1(11Z)/0:0) => CL(10:0/16:1(9Z)/20:1(11Z)/24:1(11Z))
2-MLCL(10:0/16:1(9Z)/20:1(11Z)/0:0) => CL(10:0/16:1(9Z)/20:1(11Z)/24:1(9Z))
2-MLCL(10:0/16:1(9Z)/20:1(11Z)/0:0) => CL(10:0/16:1(9Z)/20:1(11Z)/26:0)
2-MLCL(10:0/16:1(9Z)/20:1(11Z)/0:0) => CL(10:0/16:1(9Z)/20:1(11Z)/26:1(11Z))
2-MLCL(10:0/16:1(9Z)/20:1(11Z)/0:0) => CL(10:0/16:1(9Z)/20:1(11Z)/26:1(9Z))
2-MLCL(16:0/16:0/16:0/0:0) => CL(10:0/16:1(9Z)/20:1(13Z)/20:1(11Z))
2-MLCL(16:0/16:0/16:0/0:0) => CL(10:0/16:1(9Z)/20:1(13Z)/20:1(13Z))
2-MLCL(16:0/16:0/16:0/0:0) => CL(10:0/16:1(9Z)/20:1(13Z)/22:0)
2-MLCL(16:0/16:0/16:0/0:0) => CL(10:0/16:1(9Z)/20:1(13Z)/22:1(11Z))
2-MLCL(16:0/16:0/16:0/0:0) => CL(10:0/16:1(9Z)/20:1(13Z)/22:1(9Z))
2-MLCL(16:0/16:0/16:0/0:0) => CL(10:0/16:1(9Z)/20:1(13Z)/24:0)
2-MLCL(16:0/16:0/16:0/0:0) => CL(10:0/16:1(9Z)/20:1(13Z)/24:1(11Z))
2-MLCL(16:0/16:0/16:0/0:0) => CL(10:0/16:1(9Z)/20:1(13Z)/24:1(9Z))
2-MLCL(16:0/16:0/16:0/0:0) => CL(10:0/16:1(9Z)/20:1(13Z)/26:0)
2-MLCL(16:0/16:0/16:0/0:0) => CL(10:0/16:1(9Z)/20:1(13Z)/26:1(11Z))
2-MLCL(16:0/16:0/16:0/0:0) => CL(10:0/16:1(9Z)/20:1(13Z)/26:1(9Z))
2-MLCL(16:0/16:0/16:0/0:0) => CL(10:0/16:1(9Z)/22:0/22:0)
2-MLCL(16:0/16:0/16:0/0:0) => CL(10:0/16:1(9Z)/22:0/22:1(11Z))
2-MLCL(16:0/16:0/16:0/0:0) => CL(10:0/16:1(9Z)/22:0/22:1(9Z))
2-MLCL(16:0/16:0/16:0/0:0) => CL(10:0/16:1(9Z)/22:0/24:0)
2-MLCL(16:0/16:0/16:0/0:0) => CL(10:0/16:1(9Z)/22:0/24:1(11Z))
2-MLCL(16:0/16:0/16:0/0:0) => CL(10:0/16:1(9Z)/22:0/24:1(9Z))
2-MLCL(16:0/16:0/16:0/0:0) => CL(10:0/16:1(9Z)/22:1(11Z)/22:1(11Z))
2-MLCL(16:0/16:0/16:0/0:0) => CL(10:0/16:1(9Z)/22:1(11Z)/22:1(9Z))
2-MLCL(16:0/16:0/16:0/0:0) => CL(10:0/16:1(9Z)/22:1(11Z)/24:0)
2-MLCL(16:0/16:0/16:0/0:0) => CL(10:0/16:1(9Z)/22:1(11Z)/24:1(11Z))
2-MLCL(16:0/16:0/16:0/0:0) => CL(10:0/16:1(9Z)/22:1(11Z)/24:1(9Z))
2-MLCL(16:0/16:0/16:0/0:0) => CL(10:0/16:1(9Z)/22:1(9Z)/22:1(11Z))
2-MLCL(16:0/16:0/16:0/0:0) => CL(10:0/16:1(9Z)/22:1(9Z)/22:1(9Z))
2-MLCL(16:0/16:0/16:0/0:0) => CL(10:0/16:1(9Z)/22:1(9Z)/24:0)
2-MLCL(16:0/16:0/16:0/0:0) => CL(10:0/16:1(9Z)/22:1(9Z)/24:1(11Z))
2-MLCL(16:0/16:0/16:0/0:0) => CL(10:0/16:1(9Z)/22:1(9Z)/24:1(9Z))
2-MLCL(16:0/16:0/16:0/0:0) => CL(10:0/16:1(9Z)/23:1(11Z)/23:1(11Z))
2-MLCL(16:0/16:0/16:0/0:0) => CL(10:0/16:1(9Z)/23:1(11Z)/23:1(9Z))
2-MLCL(16:0/16:0/16:0/0:0) => CL(10:0/16:1(9Z)/23:1(9Z)/23:1(11Z))
2-MLCL(16:0/16:0/16:0/0:0) => CL(10:0/16:1(9Z)/23:1(9Z)/23:1(9Z))
2-MLCL(18:0/18:0/18:0/0:0) => CL(10:0/18:0/18:0/18:0)
2-MLCL(10:0/18:0/18:0/0:0) => CL(10:0/18:0/18:0/18:1(11Z))
2-MLCL(10:0/18:0/18:0/0:0) => CL(10:0/18:0/18:0/18:1(9Z))
2-MLCL(18:0/18:0/20:0/0:0) => CL(10:0/18:0/18:0/20:0)
2-MLCL(10:0/18:0/18:0/0:0) => CL(10:0/18:0/18:0/20:1(11Z))
2-MLCL(10:0/18:0/18:0/0:0) => CL(10:0/18:0/18:0/20:1(13Z))
2-MLCL(10:0/18:0/18:0/0:0) => CL(10:0/18:0/18:0/22:0)
2-MLCL(10:0/18:0/18:0/0:0) => CL(10:0/18:0/18:0/22:1(11Z))
2-MLCL(10:0/18:0/18:0/0:0) => CL(10:0/18:0/18:0/22:1(9Z))
2-MLCL(10:0/18:0/18:0/0:0) => CL(10:0/18:0/18:0/24:0)
2-MLCL(10:0/18:0/18:0/0:0) => CL(10:0/18:0/18:0/24:1(11Z))
2-MLCL(10:0/18:0/18:0/0:0) => CL(10:0/18:0/18:0/24:1(9Z))
2-MLCL(10:0/18:0/18:0/0:0) => CL(10:0/18:0/18:0/26:0)
2-MLCL(10:0/18:0/18:0/0:0) => CL(10:0/18:0/18:0/26:1(11Z))
2-MLCL(10:0/18:0/18:0/0:0) => CL(10:0/18:0/18:0/26:1(9Z))
2-MLCL(16:0/16:0/16:0/0:0) => CL(10:0/18:0/18:1(11Z)/18:1(11Z))
2-MLCL(16:0/16:0/16:0/0:0) => CL(10:0/18:0/18:1(11Z)/18:1(9Z))
2-MLCL(16:0/16:0/16:0/0:0) => CL(10:0/18:0/18:1(11Z)/20:0)
2-MLCL(16:0/16:0/16:0/0:0) => CL(10:0/18:0/18:1(11Z)/20:1(11Z))
2-MLCL(16:0/16:0/16:0/0:0) => CL(10:0/18:0/18:1(11Z)/20:1(13Z))
2-MLCL(16:0/16:0/16:0/0:0) => CL(10:0/18:0/18:1(11Z)/22:0)
2-MLCL(10:0/18:0/20:0/0:0) => CL(10:0/18:0/20:0/22:0)
2-MLCL(10:0/18:0/20:0/0:0) => CL(10:0/18:0/20:0/22:1(11Z))
2-MLCL(10:0/18:0/20:0/0:0) => CL(10:0/18:0/20:0/22:1(9Z))
2-MLCL(10:0/18:0/20:0/0:0) => CL(10:0/18:0/20:0/24:0)
2-MLCL(10:0/18:0/20:0/0:0) => CL(10:0/18:0/20:0/24:1(11Z))
2-MLCL(10:0/18:0/20:0/0:0) => CL(10:0/18:0/20:0/24:1(9Z))
2-MLCL(16:0/16:0/16:0/0:0) => CL(10:0/18:0/20:1(11Z)/20:1(11Z))
2-MLCL(16:0/16:0/16:0/0:0) => CL(10:0/18:0/20:1(11Z)/20:1(13Z))
2-MLCL(16:0/16:0/16:0/0:0) => CL(10:0/18:0/20:1(11Z)/22:0)
2-MLCL(16:0/16:0/16:0/0:0) => CL(10:0/18:0/20:1(11Z)/22:1(11Z))
2-MLCL(16:0/16:0/16:0/0:0) => CL(10:0/18:0/20:1(11Z)/22:1(9Z))
2-MLCL(16:0/16:0/16:0/0:0) => CL(10:0/18:0/20:1(11Z)/24:0)
2-MLCL(16:0/16:0/16:0/0:0) => CL(10:0/18:0/20:1(11Z)/24:1(11Z))
2-MLCL(16:0/16:0/16:0/0:0) => CL(10:0/18:0/20:1(11Z)/24:1(9Z))
2-MLCL(16:0/16:0/16:0/0:0) => CL(10:0/18:0/20:1(13Z)/20:1(11Z))
2-MLCL(16:0/16:0/16:0/0:0) => CL(10:0/18:0/20:1(13Z)/20:1(13Z))
2-MLCL(16:0/16:0/16:0/0:0) => CL(10:0/18:0/20:1(13Z)/22:0)
2-MLCL(16:0/16:0/16:0/0:0) => CL(10:0/18:0/20:1(13Z)/22:1(11Z))
2-MLCL(16:0/16:0/16:0/0:0) => CL(10:0/18:0/20:1(13Z)/22:1(9Z))
2-MLCL(16:0/16:0/16:0/0:0) => CL(10:0/18:0/20:1(13Z)/24:0)
2-MLCL(16:0/16:0/16:0/0:0) => CL(10:0/18:0/20:1(13Z)/24:1(11Z))
2-MLCL(16:0/16:0/16:0/0:0) => CL(10:0/18:0/20:1(13Z)/24:1(9Z))
2-MLCL(10:0/18:0/22:0/0:0) => CL(10:0/18:0/22:0/22:0)
2-MLCL(10:0/18:0/22:0/0:0) => CL(10:0/18:0/22:0/22:1(11Z))
2-MLCL(10:0/18:0/22:0/0:0) => CL(10:0/18:0/22:0/22:1(9Z))
2-MLCL(16:0/16:0/16:0/0:0) => CL(10:0/18:0/22:1(11Z)/22:1(11Z))
2-MLCL(16:0/16:0/16:0/0:0) => CL(10:0/18:0/22:1(11Z)/22:1(9Z))
2-MLCL(16:0/16:0/16:0/0:0) => CL(10:0/18:0/22:1(9Z)/22:1(11Z))
2-MLCL(16:0/16:0/16:0/0:0) => CL(10:0/18:0/22:1(9Z)/22:1(9Z))
2-MLCL(16:0/16:0/16:0/0:0) => CL(10:0/18:1(11Z)/18:1(11Z)/18:1(11Z))
2-MLCL(16:0/16:0/16:0/0:0) => CL(10:0/18:1(11Z)/18:1(11Z)/18:1(9Z))
2-MLCL(16:0/16:0/16:0/0:0) => CL(10:0/18:1(11Z)/18:1(11Z)/20:0)
2-MLCL(16:0/16:0/16:0/0:0) => CL(10:0/18:1(11Z)/18:1(11Z)/20:1(11Z))
2-MLCL(16:0/16:0/16:0/0:0) => CL(10:0/18:1(11Z)/18:1(11Z)/20:1(13Z))
2-MLCL(16:0/16:0/16:0/0:0) => CL(10:0/18:1(11Z)/18:1(11Z)/22:0)
2-MLCL(16:0/16:0/16:0/0:0) => CL(10:0/18:1(11Z)/18:1(11Z)/22:1(11Z))
2-MLCL(16:0/16:0/16:0/0:0) => CL(10:0/18:1(11Z)/18:1(11Z)/22:1(9Z))
2-MLCL(16:0/16:0/16:0/0:0) => CL(10:0/18:1(11Z)/18:1(11Z)/24:0)
2-MLCL(16:0/16:0/16:0/0:0) => CL(10:0/18:1(11Z)/18:1(11Z)/24:1(11Z))
2-MLCL(16:0/16:0/16:0/0:0) => CL(10:0/18:1(11Z)/18:1(11Z)/24:1(9Z))
2-MLCL(16:0/16:0/16:0/0:0) => CL(10:0/18:1(11Z)/18:1(11Z)/26:0)
2-MLCL(16:0/16:0/16:0/0:0) => CL(10:0/18:1(11Z)/18:1(11Z)/26:1(11Z))
2-MLCL(16:0/16:0/16:0/0:0) => CL(10:0/18:1(11Z)/18:1(11Z)/26:1(9Z))
2-MLCL(16:0/16:0/16:0/0:0) => CL(10:0/18:1(11Z)/18:1(9Z)/18:1(11Z))
2-MLCL(16:0/16:0/16:0/0:0) => CL(10:0/18:1(11Z)/18:1(9Z)/18:1(9Z))
2-MLCL(16:0/16:0/16:0/0:0) => CL(10:0/18:1(11Z)/18:1(9Z)/20:0)
2-MLCL(16:0/16:0/16:0/0:0) => CL(10:0/18:1(11Z)/18:1(9Z)/20:1(11Z))
2-MLCL(16:0/16:0/16:0/0:0) => CL(10:0/18:1(11Z)/18:1(9Z)/20:1(13Z))
2-MLCL(16:0/16:0/16:0/0:0) => CL(10:0/18:1(11Z)/18:1(9Z)/22:0)
2-MLCL(16:0/16:0/16:0/0:0) => CL(10:0/18:1(11Z)/18:1(9Z)/22:1(11Z))
2-MLCL(16:0/16:0/16:0/0:0) => CL(10:0/18:1(11Z)/18:1(9Z)/22:1(9Z))
2-MLCL(16:0/16:0/16:0/0:0) => CL(10:0/18:1(11Z)/18:1(9Z)/24:0)
2-MLCL(16:0/16:0/16:0/0:0) => CL(10:0/18:1(11Z)/18:1(9Z)/24:1(11Z))
2-MLCL(16:0/16:0/16:0/0:0) => CL(10:0/18:1(11Z)/18:1(9Z)/24:1(9Z))
2-MLCL(16:0/16:0/16:0/0:0) => CL(10:0/18:1(11Z)/18:1(9Z)/26:0)
2-MLCL(16:0/16:0/16:0/0:0) => CL(10:0/18:1(11Z)/18:1(9Z)/26:1(11Z))
2-MLCL(16:0/16:0/16:0/0:0) => CL(10:0/18:1(11Z)/18:1(9Z)/26:1(9Z))
2-MLCL(16:0/16:0/16:0/0:0) => CL(10:0/18:1(11Z)/20:0/20:0)
2-MLCL(16:0/16:0/16:0/0:0) => CL(10:0/18:1(11Z)/20:0/20:1(11Z))
2-MLCL(16:0/16:0/16:0/0:0) => CL(10:0/18:1(11Z)/20:0/20:1(13Z))
2-MLCL(16:0/16:0/16:0/0:0) => CL(10:0/18:1(11Z)/20:0/22:0)
2-MLCL(16:0/16:0/16:0/0:0) => CL(10:0/18:1(11Z)/20:0/22:1(11Z))
2-MLCL(16:0/16:0/16:0/0:0) => CL(10:0/18:1(11Z)/20:0/22:1(9Z))
2-MLCL(16:0/16:0/16:0/0:0) => CL(10:0/18:1(11Z)/20:0/24:0)
2-MLCL(16:0/16:0/16:0/0:0) => CL(10:0/18:1(11Z)/20:0/24:1(11Z))
2-MLCL(16:0/16:0/16:0/0:0) => CL(10:0/18:1(11Z)/20:0/24:1(9Z))
2-MLCL(16:0/16:0/16:0/0:0) => CL(10:0/18:1(11Z)/20:1(11Z)/20:1(11Z))
2-MLCL(16:0/16:0/16:0/0:0) => CL(10:0/18:1(11Z)/20:1(11Z)/20:1(13Z))
2-MLCL(16:0/16:0/16:0/0:0) => CL(10:0/18:1(11Z)/20:1(11Z)/22:0)
2-MLCL(16:0/16:0/16:0/0:0) => CL(10:0/18:1(11Z)/20:1(11Z)/22:1(11Z))
2-MLCL(16:0/16:0/16:0/0:0) => CL(10:0/18:1(11Z)/20:1(11Z)/22:1(9Z))
2-MLCL(16:0/16:0/16:0/0:0) => CL(10:0/18:1(11Z)/20:1(11Z)/24:0)
2-MLCL(16:0/16:0/16:0/0:0) => CL(10:0/18:1(11Z)/20:1(11Z)/24:1(11Z))
2-MLCL(16:0/16:0/16:0/0:0) => CL(10:0/18:1(11Z)/20:1(11Z)/24:1(9Z))
2-MLCL(16:0/16:0/16:0/0:0) => CL(10:0/18:1(11Z)/20:1(13Z)/20:1(11Z))
2-MLCL(16:0/16:0/16:0/0:0) => CL(10:0/18:1(11Z)/20:1(13Z)/20:1(13Z))
2-MLCL(16:0/16:0/16:0/0:0) => CL(10:0/18:1(11Z)/20:1(13Z)/22:0)
2-MLCL(16:0/16:0/16:0/0:0) => CL(10:0/18:1(11Z)/20:1(13Z)/22:1(11Z))
2-MLCL(16:0/16:0/16:0/0:0) => CL(10:0/18:1(11Z)/20:1(13Z)/22:1(9Z))
2-MLCL(16:0/16:0/16:0/0:0) => CL(10:0/18:1(11Z)/20:1(13Z)/24:0)
2-MLCL(16:0/16:0/16:0/0:0) => CL(10:0/18:1(11Z)/20:1(13Z)/24:1(11Z))
2-MLCL(16:0/16:0/16:0/0:0) => CL(10:0/18:1(11Z)/20:1(13Z)/24:1(9Z))
2-MLCL(16:0/16:0/16:0/0:0) => CL(10:0/18:1(11Z)/22:0/22:0)
2-MLCL(16:0/16:0/16:0/0:0) => CL(10:0/18:1(11Z)/22:0/22:1(11Z))
2-MLCL(16:0/16:0/16:0/0:0) => CL(10:0/18:1(11Z)/22:0/22:1(9Z))
2-MLCL(16:0/16:0/16:0/0:0) => CL(10:0/18:1(11Z)/22:1(11Z)/22:1(11Z))
2-MLCL(16:0/16:0/16:0/0:0) => CL(10:0/18:1(11Z)/22:1(11Z)/22:1(9Z))